Organism: Bacillus mycoides (strain KBAB4) (Bacillus weihenstephanensis)

Sub-pathway: L-leucine from 3-methyl-2-oxobutanoate
Step 1 of 4: 2-isopropylmalate synthase, gene leuA (BcerKBAB4_1322), UniProt A9VLG7, EC 2.3.3.13
  3-methyl-2-oxobutanoate + acetyl-CoA + H2O = (2S)-2-isopropylmalate + CoA + H(+) [RHEA:21524]
  Cofactors: Mn(2+)
  Location: Cytoplasm
  Evidence for the pathway: by sequence model
Step 2 of 4: 3-isopropylmalate dehydratase large subunit, gene leuC (BcerKBAB4_1324), UniProt A9VLG9, EC 4.2.1.33
  (2R,3S)-3-isopropylmalate = (2S)-2-isopropylmalate [RHEA:32287]
  Cofactors: [4Fe-4S] cluster
  Function: Catalyzes the isomerization between 2-isopropylmalate and 3-isopropylmalate, via the formation of 2-isopropylmaleate.
  Evidence for the pathway: by sequence model

Pathway: L-leucine biosynthesis (amino-acid biosynthesis) in Bacillus mycoides (strain KBAB4) (Bacillus weihenstephanensis).
